Pcdha9 mouse PMID:38467605
GO-CAM causal activity model. Organism: Mus musculus.

Steps, upstream to downstream:
1. activity of Pcdha9 [PMID 38467605]
   is causally upstream of or within spinal cord motor neuron cell fate specification [PMID 38467605]
2. activity of Pcdha9 [PMID 38467605]
   is causally upstream of or within muscle tissue development [PMID 38467605]
3. activity of Pcdha9 [PMID 38467605]
   is causally upstream of or within neuromuscular junction development [PMID 38467605]
4. activity of Pcdha9 [PMID 38467605]
   is causally upstream of or within step 5 (protein activation cascade) [PMID 38467605]
5. protein activation cascade
   input: Ptk2 [PMID 38467605]; Ptk2b [PMID 38467605]
   occurs in: spinal cord [PMID 38467605]
6. activity of Pcdha9 [PMID 38467605]
   is causally upstream of or within step 7 (gene expression) [PMID 38467605]
7. gene expression
   occurs in: motor neuron [PMID 38467605]

Gene products: Pcdha9, Ptk2, Ptk2b